MNXR95005: 4-hydroxybenzoaldehyde transport in via proton symport (periplasm)

Reaction: PMF (MNXM01) [side 1] + 4-hydroxybenzaldehyde (MNXM577) [side 1] = PMF (MNXM01) [side 2] + 4-hydroxybenzaldehyde (MNXM577) [side 2]
Mass and charge balanced. Transport between compartments.
Compounds:
- PMF (MNXM01; mnx:PMF), H, charge 1, SMILES [H+]
- 4-hydroxybenzaldehyde (MNXM577; chebi:17597), C7H6O2, charge 0, SMILES O=CC1=CC=C(O)C=C1

The same reaction in each source database:
- BiGG 4HBALDt2pp (4-hydroxybenzoaldehyde transport in via proton symport (periplasm)): H+ [cytosol] + 4-Hydroxybenzaldehyde [cytosol] = H+ [periplasm] + 4-Hydroxybenzaldehyde [periplasm]
